Androgen receptor activation leading to hepatocellular adenomas and carcinomas
Homo sapiens pathway, WikiPathways WP5646
Classified as: liver disease pathway; hepatocyte; mitogenic signaling cell

Molecular Adverse Outcome Pathway for AOP 117, "Androgen receptor activation leading to hepatocellular adenomas and carcinomas (in mouse and rat)". Key Event nodes and the relationships between them are from AOP-Wiki RDF 97191db (2026-08-01); the green pathway nodes are the molecular pathways mapped to each Key Event and approved in the molAOP Builder (snapshot 2026-08-13). The source AOP was developed in a non-human species; the mapped molecular pathways are human.

How the pathway is wired (the order is not curated; it follows the arrows of the diagram):
1. KE25: Agonism, Androgen receptor -- [Androgen receptor signaling]
2. KE25: Agonism, Androgen receptor -- [Androgen receptor network in prostate cancer]
3. KE25: Agonism, Androgen receptor leads to KE716: Increase, cell proliferation (hepatocytes)
4. KE716: Increase, cell proliferation (hepatocytes) -- [Cell cycle]
5. KE716: Increase, cell proliferation (hepatocytes) -- [Hepatocyte growth factor receptor signaling]
6. KE716: Increase, cell proliferation (hepatocytes) -- [Hallmark of cancer: sustaining proliferative signaling]
7. KE716: Increase, cell proliferation (hepatocytes) leads to KE774: Increase, Preneoplastic foci (hepatocytes)
8. KE774: Increase, Preneoplastic foci (hepatocytes) -- [Hallmark of cancer: sustaining proliferative signaling]
9. KE774: Increase, Preneoplastic foci (hepatocytes) leads to KE719: Increase, hepatocellular adenomas and carcinomas
10. KE719: Increase, hepatocellular adenomas and carcinomas -- [Hepatitis C and hepatocellular carcinoma]
11. KE719: Increase, hepatocellular adenomas and carcinomas -- [ncRNAs in Wnt signaling in hepatocellular carcinoma]

Linked pathways: ncRNAs in Wnt signaling in hepatocellular carcinoma; Androgen receptor network in prostate cancer; Androgen receptor signaling; Hepatocyte growth factor receptor signaling; Hallmark of cancer: sustaining proliferative signaling; Cell cycle; Hepatitis C and hepatocellular carcinoma
Notes on components:
- [ncRNAs in Wnt signaling in hepatocellular carcinoma]: molAOP Builder mapping: medium confidence, causative connection; assessment relationship=causative, basis=likely, specificity=includes, coverage=minor; approved 2026-07-29T16:49:16.832404
- [Androgen receptor network in prostate cancer]: molAOP Builder mapping: high confidence, causative connection; assessment relationship=None, basis=None, specificity=None, coverage=None; approved 2025-08-13T05:42:58
- [Androgen receptor signaling]: molAOP Builder mapping: medium confidence, responsive connection; assessment relationship=None, basis=None, specificity=None, coverage=None; approved 2025-08-13T05:42:58
- [Hepatocyte growth factor receptor signaling]: molAOP Builder mapping: medium confidence, causative connection; assessment relationship=causative, basis=likely, specificity=includes, coverage=minor; approved 2026-07-29T16:49:26.448273
- [Hallmark of cancer: sustaining proliferative signaling]: molAOP Builder mapping: medium confidence, causative connection; assessment relationship=causative, basis=possible, specificity=includes, coverage=keysteps; approved 2026-07-29T16:49:23.193975
- [Hallmark of cancer: sustaining proliferative signaling]: molAOP Builder mapping: medium confidence, other connection; assessment relationship=bidirectional, basis=possible, specificity=includes, coverage=minor; approved 2026-07-29T16:49:09.153652
- [Cell cycle]: molAOP Builder mapping: medium confidence, causative connection; assessment relationship=causative, basis=possible, specificity=includes, coverage=keysteps; approved 2026-07-29T16:49:28.773707
- [Hepatitis C and hepatocellular carcinoma]: molAOP Builder mapping: medium confidence, undefined connection; assessment relationship=unclear, basis=likely, specificity=includes, coverage=minor; approved 2026-07-29T16:49:20.104869
References:
- Martens M et al. (2022) Providing Adverse Outcome Pathways from the AOP-Wiki in a Semantic Web Format to Increase Usability and Accessibility of the Content Appl In Vitro Toxicol. PMID 35388368
- Martens M et al. (2018) Introducing WikiPathways as a Data-Source to Support Adverse Outcome Pathways for Regulatory Risk Assessment of Chemicals and Nanomaterials Front Genet. PMID 30622555